Pathway: riboflavin biosynthesis
Organism: Shewanella halifaxensis (strain HAW-EB4)

Class: Cofactor biosynthesis

Sub-pathway: 2-hydroxy-3-oxobutyl phosphate from D-ribulose 5-phosphate
Step 1 of 1: 3,4-dihydroxy-2-butanone 4-phosphate synthase, gene ribB (Shal_4187), UniProt B0TMY9, EC 4.1.99.12
  D-ribulose 5-phosphate = (2S)-2-hydroxy-3-oxobutyl phosphate + formate + H(+) [RHEA:18457]
  Cofactors: Mg(2+), Mn(2+)
  Evidence for the pathway: by sequence model

Sub-pathway: 5-amino-6-(D-ribitylamino)uracil from GTP
Step 1 of 4: GTP cyclohydrolase-2, gene ribA (Shal_2689), UniProt B0TL40, EC 3.5.4.25
  GTP + 4 H2O = 2,5-diamino-6-hydroxy-4-(5-phosphoribosylamino)-pyrimidine + formate + 2 phosphate + 3 H(+) [RHEA:23704]
  Cofactors: Zn(2+)
  Evidence for the pathway: by sequence model

Sub-pathway: riboflavin from 2-hydroxy-3-oxobutyl phosphate and 5-amino-6-(D-ribitylamino)uracil
Step 1 of 2: 6,7-dimethyl-8-ribityllumazine synthase, gene ribH (Shal_1208), UniProt B0TJZ0, EC 2.5.1.78
  (2S)-2-hydroxy-3-oxobutyl phosphate + 5-amino-6-(D-ribitylamino)uracil = 6,7-dimethyl-8-(1-D-ribityl)lumazine + phosphate + 2 H2O + H(+) [RHEA:26152]
  Function: Catalyzes the formation of 6,7-dimethyl-8-ribityllumazine by condensation of 5-amino-6-(D-ribitylamino)uracil with 3,4-dihydroxy-2-butanone 4-phosphate. This is the penultimate step in the biosynthesis of riboflavin.
  Evidence for the pathway: by sequence model
